Pathway figure: Schematic representation of the biological hypothesis supporting combination spironolactone (SPIRO) plus endothelin type-A receptor (ETA) antagonism for the treatment of PAH
Paper: Effectiveness of Spironolactone Plus Ambrisentan for Treatment of Pulmonary Arterial Hypertension (from the [ARIES] Study 1 and 2 Trials). Bradley A. Maron, et al. Am J Cardiol. ;112(5):720-725. PMC3906683, F1
Possible Homo sapiens genes, matched automatically to the figure's text: ALDOA, ALDOB, ALDOC, EDNRB, NR4A3, EDN1

Caption: Schematic representation of the biological hypothesis supporting combination spironolactone (SPIRO) plus endothelin type-A receptor (ETA) antagonism for the treatment of PAH. Stimulation of pulmonary smooth muscle cells (PSMC) ETA and endothelin type-B receptor (ETB) are the major and minor signaling pathways, respectively, that modulate endothelin-1 (ET-1)-dependent pulmonary vasoconstriction in PAH. In contrast, pulmonary artery endothelial cell (PAEC) ETB stimulation by ET-1 promotes pulmonary vasodilation. In PAH, hyperaldosteronism is associated with a pulmonary vasculopathy that is due, in part, to increased oxidant stress levels that inhibits ETB function. Therefore, 2 potential treatment targets within the aldosterone-endothelin receptor axis are exposed: ETA to inhibit the major pulmonary vasoconstrictor pathway and the mineralocorticoid receptor (MR) to preserve ETB-dependent vasodilation.
